Pathway figure: Hedgehog signaling in skin cancers
Paper: Hedgehog signaling in skin cancers. Chengxin Li, et al. Cell Signal. ;23(8):1235-1243. PMC3122959, F1
Candidate Homo sapiens genes, from OCR of the figure and alias matching: SMO, BOC, GAS1, BCL2, GSK3B, SUFU, RAB23, KIF7

Caption: SMO is the key signal transducer of the Hh pathway. A, In the absence of Hh ligands, the PTCH receptor at the base of the primary cilium suppresses the function of SMO by preventing its entry into the cilium. Without SMO activation, Gli proteins are processed with Su(Fu), GSK3β, PKA, and CKI into a repressor form (Gli-R), which disable the Hh signaling pathway. B, In the presence of Hh, it binds to PTCH. The binding can be repressed by HIP and supported by Cdo, Gas1 and Boc. Upon binding, the Hh/PTCH complex becomes internalized in endosomes and later degraded. Without inhibition from PTCH, SMO becomes activated and facilitated Gli activation n (GliA), which stimulates Hh target gene expression.
